Organism: Homo sapiens
Category: Drug Action

Compounds and other labels in the diagram
Haloprogin

Pathway: Haloprogin Drug Metabolism Action Pathway (PW144900)